Regulon: PhnF regulon
Species: Marinobacter aqueolei
Database: RegPrecise 3
Biological process: Phosphonate utilization
Regulator family: GntR/Others
Regulator locus tag: Maqu_0213, Maqu_4033
Regulog: PhnF - Oceanospirillales/Alteromonadales
Regulator type: Transcription factor
Regulation mode: repressor
Size: 26 genes in 2 operons
Method: comparative genomics reconstruction; positions are relative to the first gene's start codon

Regulated operons:
Operon PhnF-phnD-phnC-phnE-phnG-phnH-phnI-phnJ-phnK-phnL-phnM-phnN-phnP
  Sites: ATGTATAGACAT at -35 (score 4.4); TTGTATAGACAT at -10 (score 4.5)
  PhnF (Maqu_0213): phosphonates metabolism transcriptional regulator PhnF
  phnD (Maqu_0214): Phosphonate ABC transporter phosphate-binding periplasmic component (TC 3.A.1.9.1)
  phnC (Maqu_0215): Phosphonate ABC transporter ATP-binding protein (TC 3.A.1.9.1)
  phnE (Maqu_0216): Phosphonate ABC transporter permease protein phnE (TC 3.A.1.9.1)
  phnG (Maqu_0217): putative phosphonate metabolism protein PhnG; K06166 PhnG protein
  phnH (Maqu_0218): carbon-phosphorus lyase complex subunit phnH
  phnI (Maqu_0219): phosphonate metabolism protein PhnI
  phnJ (Maqu_0220): carbon-phosphorus lyase complex subunit phnJ
  phnK (Maqu_0221): Phosphonates transport ATP-binding protein PhnK
  phnL (Maqu_0222): Phosphonates transport ATP-binding protein PhnL
  phnM (Maqu_0223): Metal-dependent hydrolase involved in phosphonate metabolism
  phnN (Maqu_0224): ATP-binding protein PhnN; Guanylate kinase (EC 2.7.4.8)
  phnP (Maqu_0225): Metal-dependent hydrolases of the beta-lactamase superfamily I; PhnP protein
Operon PhnF-phnD-phnC-phnE-phnG-phnH-phnI-phnJ-phnK-phnL-phnM-phnN-phnP
  Sites: ATGTATAGACAT at -35 (score 4.4); TTGTATAGACAT at -10 (score 4.5)
  PhnF (Maqu_4033): phosphonates metabolism transcriptional regulator PhnF
  phnD (Maqu_4034): Phosphonate ABC transporter phosphate-binding periplasmic component (TC 3.A.1.9.1)
  phnC (Maqu_4035): Phosphonate ABC transporter ATP-binding protein (TC 3.A.1.9.1)
  phnE (Maqu_4036): Phosphonate ABC transporter permease protein phnE (TC 3.A.1.9.1)
  phnG (Maqu_4037): putative phosphonate metabolism protein PhnG; K06166 PhnG protein
  phnH (Maqu_4038): carbon-phosphorus lyase complex subunit phnH
  phnI (Maqu_4039): phosphonate metabolism protein PhnI
  phnJ (Maqu_4040): carbon-phosphorus lyase complex subunit phnJ
  phnK (Maqu_4041): Phosphonates transport ATP-binding protein PhnK
  phnL (Maqu_4042): Phosphonates transport ATP-binding protein PhnL
  phnM (Maqu_4043): Metal-dependent hydrolase involved in phosphonate metabolism
  phnN (Maqu_4044): ATP-binding protein PhnN; Guanylate kinase (EC 2.7.4.8)
  phnP (Maqu_4045): Metal-dependent hydrolases of the beta-lactamase superfamily I; PhnP protein
